Organism: Escherichia coli K-12 MG1655
EC: 5.6.2.2
General function: sister chromatid cohesion
Specific function: Topoisomerase IV is essential for chromosome segregation. It relaxes supercoiled DNA. Performs the decatenation events required during the replication of a circular DNA molecule. MukB stimulates the relaxation activity of topoisomerase IV and also has a modest effect on decatenation.

Gene Ontology:
Function: ATP binding; chromosome; chromosome segregation; cytoplasm; DNA binding; DNA topoisomerase complex (ATP-hydrolyzing); DNA topoisomerase type II (ATP-hydrolyzing) activity; DNA topological change; DNA unwinding involved in DNA replication; extrinsic component of plasma membrane; nucleoid; plasmid partitioning; sister chromatid cohesion

Protein: DNA topoisomerase 4 subunit A (parC, b3019, UniProt P0AFI2)